Candidate Homo sapiens genes, from OCR of the figure and alias matching: CGAS, TBK1, IRF3, STAT1, STAT2, IRF9

Caption: The cGAS-cGAMP-STING mediated DNA sensing and signaling. cGAS is an innate immune sensor recognizing a diverse array of aberrant cytosolic dsDNA, which include pathogen-derived DNA from bacteria, DNA viruses, or reverse-transcription of retroviruses, and self-DNA from nuclei or mitochondria of dead or damaged cells. Cytosolic DNA binds to and activates cGAS, which catalyzes cGAMP synthesis from GTP and ATP. cGAMP then binds to and activates STING at the ER membrane. Activated STING translocates to the Golgi compartments, where it interacts with TBK1 or IκB kinase (IKK), which is facilitated by the palmitoylation of STING. TBK1 phosphorylates STING, which in turn recruits IRF3 for phosphorylation by TBK1. Phosphorylated IRF3 dimerizes and enters the nucleus, where it stimulates the transcriptional expression of type I IFNs. In parallel, IκBα phosphorylation by IKK results in the translocation of NF-κB to the nucleus and the corresponding transcriptional expression of inflammatory cytokines. Notably, in some contexts, the synthesis and release of type I IFNs could induce the interferon-stimulated genes (ISGs) expression via the JAK/STAT signaling pathways in a positive feedback loop
Paper: The cGAS-STING pathway: The role of self-DNA sensing in inflammatory lung disease. Ruihua Ma, et al. FASEB J. ;34(10):13156-13170. PMC8121456, F2
Pathway figure: CGAS-STING pathway: The role of self-DNA sensing in inflammatory lung disease
